Organism: Drosophila melanogaster (Fruit fly)

Member: Sphingosine-1-phosphate lyase, gene Sply, UniProt Q9V7Y2, EC 4.1.2.27
  sphinganine 1-phosphate = hexadecanal + phosphoethanolamine [RHEA:18593] PMID:12702658
  Cofactors: pyridoxal 5'-phosphate
  Location: Endoplasmic reticulum membrane; Single-pass type III membrane protein
  Function: Cleaves phosphorylated sphingoid bases (PSBs), such as sphingosine-1-phosphate, into fatty aldehydes and phosphoethanolamine. Sphingolipid catabolism is required for normal development including viability, reproduction and muscle development.
  Evidence for the pathway: experimental (PMID:12702658, PMID:28165339)
Member: Putative neutral sphingomyelinase, gene nSMase, UniProt Q9VZS6, EC 3.1.4.12
  a sphingomyelin + H2O = phosphocholine + an N-acylsphing-4-enine + H(+) [RHEA:19253]
  Location: Membrane; Multi-pass membrane protein

Pathway: sphingolipid metabolism (lipid metabolism) in Drosophila melanogaster (Fruit fly).
